RASA3 (Homo sapiens): relations recorded in Comparative Toxicogenomics Database
Gene-to-gene relations here were derived automatically, often by joining two papers through a shared chemical. They need not mean that one gene acts on the other.

RASA3 has its expression controlled by NOG [PMID 27188386]; TGFB1 [PMID 30165855].
RASA3 is affected by 17beta-estradiol [PMID 22574217, 23019147, 30165855]; 17beta-hydroxy-5alpha-androstan-3-one [PMID 29581250]; 2-palmitoylglycerol [PMID 37199045]; 5-azacytidine [PMID 20823114]; Aflatoxin B2 alpha [PMID 30157460]; Arsenic [PMID 25304211]; FR900359 [PMID 37730182]; Glyphosate [PMID 31295307]; N(alpha)-methyl-L-tryptophan [PMID 31054353]; aflatoxin B1 [PMID 30157460]; aristolochic acid A [PMID 33212167]; benzo[a]pyrene [PMID 22316170, 30157460]; benzo[a]pyrene diol epoxide I [PMID 19150397]; benzo[e]pyrene [PMID 30157460]; bisphenol A [PMID 31601247]; cadmium atom [PMID 24376830]; cisplatin [PMID 19561079, 27392435]; cyclosporin A [PMID 27989131]; dorsomorphin [PMID 27188386]; ethyl methanesulfonate [PMID 23649840]; formaldehyde [PMID 23649840]; fulvestrant [PMID 31601247]; genistein [PMID 23019147]; hydrogen peroxide [PMID 21179406]; ivermectin [PMID 32959892].
RASA3 is affected by methapyrilene [PMID 30157460]; methyl methanesulfonate [PMID 23649840, 26011545]; methylmercury chloride [PMID 28001369]; sodium arsenite [PMID 28589171]; sunitinib [PMID 31533062]; temozolomide [PMID 31758290]; trichostatin A [PMID 24935251, 26272509, 27188386]; tris(2-butoxyethyl) phosphate [PMID 29024780]; valproic acid [PMID 21427059, 28001369, 29154799].